Cross-talk between Epidermal Growth Factor Receptor and Hypoxia-inducible Factor-1A Signal Pathways Increases Resistance to Apoptosis by Up-regulating Survivin Gene Expression
Cross-talk between Epidermal Growth Factor Receptor and Hypoxia-inducible Factor-1α Signal Pathways Increases Resistance to Apoptosis by Up-regulating Survivin Gene Expression. Xiang-Hong Peng, et al. J Biol Chem. ;281(36):25903-25914. PMC3132567, F8

Activation of EGFR signaling increases HIF-1α protein synthesis under normoxic conditions through the PI3K/AKT signal pathway. HIF-1α then directly interacts with the survivin promoter, up-regulating the level of survivin gene expression, which results in resistance to apoptosis in tumor cells.

Candidate Homo sapiens genes, from OCR of the figure and alias matching: EGF, EGFR, VHL
